Mitoxantrone
KEGG compound C11195

[Properties]
  Formula: C22H28N4O6
  Exact mass: 444.2009
  Mol weight: 444.48

[Comment]
  Same as: D08224

[Cross-references]
  CAS: 65271-80-9
  PubChem: 13376
  ChEBI: 50729
  PDB-CCD: MIX[PDBj]
  NIKKAJI: J19.969I
